Aminoisobutyric Acids
Mus musculus, Comparative Toxicogenomics Database, MeSH D000621

Aminoisobutyric Acids results in increased expression of mRNA:
- Cpt1a (PMID 14576092)
